Pathway figure: Fate of 13C and 15N from fully labeled glutamine through the TCA cycle and ACL-ME pathway
Paper: Stable Isotope Labeled Tracers for Metabolic Pathway Elucidation by GC-MS and FT-MS. Richard M. Higashi, et al. Methods Mol Biol. ;1198:147-167. PMC4337027, Figure 2
Text mining of the figure suggests these Homo sapiens genes: GLS, PDHB, PDHA1, ACLY, ME1, PDHA2, DLD, PDHX, DLAT

Caption: Fate of 13C and 15N from fully labeled glutamine through the TCA cycle and ACL-ME pathway. Redrawn from ref (). Red: 13C fate from glutamine in the first forward TCA turn; Light green: 15N; light blue: 13C derived from the glutamine tracer via the ATP-citrate lyase (ACL)-malic enzyme (ME) pathway in the cytoplasm; orange: 13C labeling of citrate+5 from reductive carboxylation (RedC); Green: 13C labeling of TCA cycle intermediates catalyzed by pyruvate carboxylase (PC); double headed arrows: reversible reactions; dashed arrows: multiple step reactions; not all possible 13C isotopologues of the cycle intermediates are shown; the 13C isotopologues of malate, fumarate, and succinate depicted include those from the reverse direction of OAA to succinate.
